Pathway: dTTP biosynthesis
Organism: Shewanella pealeana (strain ATCC 700345 / ANG-SQ1)

Class: Pyrimidine metabolism

Member: Thymidylate synthase, gene thyA (Spea_1024), UniProt A8H1B4, EC 2.1.1.45
  dUMP + (6R)-5,10-methylene-5,6,7,8-tetrahydrofolate = 7,8-dihydrofolate + dTMP [RHEA:12104]
  Location: Cytoplasm
  Function: Catalyzes the reductive methylation of 2'-deoxyuridine-5'-monophosphate (dUMP) to 2'-deoxythymidine-5'-monophosphate (dTMP) while utilizing 5,10-methylenetetrahydrofolate (mTHF) as the methyl donor and reductant in the reaction, yielding dihydrofolate (DHF) as a by-product. This enzymatic reaction provides an intracellular de novo source of dTMP, an essential precursor for DNA biosynthesis.
  Evidence for the pathway: by sequence model
